checkpoint serine/threonine-protein kinase
KEGG ortholog K02178
Symbol: BUB1
EC: 2.7.11.1

Pathways:
- Cell cycle (map04110)
- Cell cycle - yeast (map04111)
- Meiosis - yeast (map04113)
- Oocyte meiosis (map04114)
- Progesterone-mediated oocyte maturation (map04914)

Diseases:
- Colorectal cancer (H00020)
- Primary microcephaly (H00269)

Functional classification:
- KEGG Orthology (KO) > Brite Hierarchies > Protein families: metabolism > Protein kinases
- KEGG Orthology (KO) > Brite Hierarchies > Protein families: genetic information processing > Chromosome and associated proteins
- Enzymes > 2. Transferases > 2.7  Transferring phosphorus-containing groups > 2.7.11  Protein-serine/threonine kinases > 2.7.11.1  non-specific serine/threonine protein kinase
- Protein kinases > Serine/threonine kinases: Other > BUB family
- Chromosome and associated proteins > Eukaryotic type > Centromeric chromatin formation proteins > SAC (spindle assembly checkpoint) factors > Core SAC proteins

Genes in model organisms:
- Homo sapiens (human): BUB1
- Mus musculus (house mouse): Bub1
- Drosophila melanogaster (fruit fly): Bub1, BubR1
- Caenorhabditis elegans (nematode): bub-1
- Saccharomyces cerevisiae (budding yeast): BUB1
- Arabidopsis thaliana (thale cress): AT2G20635, BUBR1
- Rattus norvegicus (rat): Bub1
- Danio rerio (zebrafish): bub1
- Schizosaccharomyces pombe (fission yeast): bub1
- Oryza sativa japonica (Japanese rice): 4328593, 4343342

Cross-references:
- COG: COG0515

References:
- Tang Z et al. Phosphorylation of Cdc20 by Bub1 provides a catalytic mechanism for APC/C inhibition by the spindle checkpoint. Mol Cell 16:387-97 (2004) doi:10.1016/j.molcel.2004.09.031
- Kitajima TS et al. Human Bub1 defines the persistent cohesion site along the mitotic chromosome by affecting Shugoshin localization. Curr Biol 15:353-9 (2005) doi:10.1016/j.cub.2004.12.044
- Klebig C et al. Bub1 regulates chromosome segregation in a kinetochore-independent manner. J Cell Biol 185:841-58 (2009) doi:10.1083/jcb.200902128
